Reaction: H2O + Chlorocyclohexane <-> Cl- + Cyclohexanol (SABIO-RK)
MetaNetX Reaction: MNXR132997

Sphingomonas paucimobilis: haloalkane dehalogenase (EC 3.8.1.5), linB (D4Z2G1). Source: Catalytic mechanism of the maloalkane dehalogenase LinB from Sphingomonas paucimobilis UT26 (PMID 12952988).
  Chlorocyclohexane + H2O => Cyclohexanol + Cl-; recombinant; pH 8.6, 37 °C; Km(Chlorocyclohexane) 0.000221 ± 5.6e-05 M, kcat 0.1 ± 0.01 s^-1, kcat/Km(Chlorocyclohexane) 500 M^-1 s^-1